Pathway: polypeptide chain elongation
Organism: Klebsiella variicola (strain 342) (Klebsiella pneumoniae)

Class: Protein biosynthesis

Member: Elongation factor P, gene efp (KPK_5123), UniProt B5Y354
  Location: Cytoplasm
  Function: Involved in peptide bond synthesis. Alleviates ribosome stalling that occurs when 3 or more consecutive Pro residues or the sequence PPG is present in a protein, possibly by augmenting the peptidyl transferase activity of the ribosome. Modification of Lys-34 is required for alleviation.
  Evidence for the pathway: by sequence model
Member: Elongation factor protein EfpL, gene efpL (KPK_1559), UniProt B5XP41
  Location: Cytoplasm
  Function: Involved in peptide bond synthesis. Alleviates ribosome stalling at di-proline-containing sequences; in rare cases stalled nascent peptides lacking di-Pro can also be rescued.
  Evidence for the pathway: by sequence model
